A KEGG ortholog group

Pathways
Viral genome structure (map03230)
Viral replication (map03240)
Viral life cycle - HIV-1 (map03250)
Virion - Human immunodeficiency virus (map03260)

Functional classification
KEGG Orthology (KO) > Brite Hierarchies > Viral protein families > Viral proteins
Enzymes > 2. Transferases > 2.7  Transferring phosphorus-containing groups > 2.7.7  Nucleotidyltransferases > 2.7.7.7  DNA-directed DNA polymerase
Enzymes > 2. Transferases > 2.7  Transferring phosphorus-containing groups > 2.7.7  Nucleotidyltransferases > 2.7.7.49  RNA-directed DNA polymerase
Enzymes > 3. Hydrolases > 3.1  Acting on ester bonds > 3.1.26  Endoribonucleases producing 5'-phosphomonoesters > 3.1.26.13  retroviral ribonuclease H
Viral proteins > ssRNA-RT viruses > Human immunodeficiency virus

Name of this ortholog: HIV-1 reverse transcriptase / ribonuclease H
KEGG ortholog K24802
Symbol: RT
EC: 2.7.7.49, 2.7.7.7, 3.1.26.13

Cross-references
GO: 0003964 0003887

References
Sarafianos SG et al. Structure and function of HIV-1 reverse transcriptase: molecular mechanisms of polymerization and inhibition. J Mol Biol 385:693-713 (2009) doi:10.1016/j.jmb.2008.10.071
